Possible key signaling components in the force-mediated stem cell differentiation
Force-dependent cell signaling in stem cell differentiation. Evelyn KF Yim, et al. Stem Cell Res Ther. 2012;3(5):41-41. PMC3580432, Figure 2

Schematic diagram of possible key signaling components in the force-mediated stem cell differentiation. These mechanotransduction components include focal adhesion (FA), cytoskeletal contractility, Rho GTPase signaling and nuclear regulation. Simplified schematic diagram showing the components involved in (A) FAs in mechanotransduction, (B) the RhoA pathways in the regulation and differentiation of (i) embryonic stem cells and (ii) adult stem cells, and (C) nuclear regulation. (B) Pharmaceutical inhibitors are indicated in green text. Dotted lines, signaling pathway with intermediate steps not shown; dashed lines, signaling pathway with intermediate steps yet to be identified.(?), examples of questions under active research. Arrow, activation; block-ended line, inhibitions. B-Cat, beta-catenin; BMP, bone morphogenetic protein; Cad, cadherin; CCMT, continuous cyclic mechanical tension; ESC, embryonic stem cell; FAK, focal adhesion kinase; GEF, guanine exchange factor; KASH, Klarsicht, Anc-1, and Syne homology; LPA, lysophosphatidic acid; MLCK, myosin light-chain kinase; MSC, mesenchymal stem cell; NPC, neural progenitor cell; PPAR, peroxisome proliferator-activated receptor; ROCK, Rho-associated kinase; SMAD, SMA/mothers against decapentaplegic; SUN, Sad1p and UNc-84; VASP, vasodilator-stimulated phosphoprotein.

Automatic matches of the figure's words to Homo sapiens gene names (unchecked): VASP, SUN2, SUN1, LPA, ABR, RHOA, C3, RUNX2
